Ligand: Msmb
Organism: Mus musculus
Protein name: Beta-microseminoprotein

Receptors in cell-cell communication lists:
1. Cd4 (T-cell surface glycoprotein CD4): listed by Cain 2020
2. Nptn (Neuroplastin): listed by Cain 2020